Pathway figure: Transcriptome analysis of scions grafted to potato rootstock for improving late blight resistance
Paper: Transcriptome analysis of scions grafted to potato rootstock for improving late blight resistance. Yuexin Li, et al. BMC Plant Biol. 2021;21:272. PMC8204497, F7
Text mining of the figure suggests these Homo sapiens genes: CCR1, EBF2, EBF1

Caption: Up-regulated genes in the MAPK signaling pathway (F/Q vs F). The up-regulated genes are indicated by red boxes
